Pathway figure: Type I interferon in rheumatic diseases
Paper: Type I interferon in rheumatic diseases. Theresa L. Wampler Muskardin, et al. Nat Rev Rheumatol. 2018 Mar 21;14(4):214-228. PMC6625751, Fig. 1 |
Possible Homo sapiens genes, matched automatically to the figure's text: TLR4, CD14, MYD88, TYK2, JAK1, TLR9, TLR8, TLR7, MAVS, IRAK4, IRAK1, CGAS, TLR3, STAT1, STAT2, TREX1, IRF3, IRF7, TNF, TRAF6, IRF1

Caption: a | In phagocytes and dendritic cells, stimulation of surface Toll-likereceptor 4 (TLR4) by lipopolysaccharide (LPS) or endosomal TLR3 by double-stranded RNA (dsRNA) results in activation of interferon regulatory factor 3 (IRF3) via a TIR domain-containing adaptor molecule 1 (TICAM-1, also known as TRIF)-dependent pathway, and nuclear factor-κB (NF-κB) via myeloid differentiation primary response protein (MyD88). Activation of cytosolic nucleic acid sensors (melanoma differentiation-associated protein 5 (MDA5) or retinoic acid inducible gene 1(RIG-I) by RNA, or stimulator of interferon genes protein (STING) by DNA (via cyclic GMP-AMP synthase (cGAS)) also prompt activation of IRF3. IRF3 translocates to the nucleus and induces transcription of IFNβ. b | In plasmacytoid dendritic cells (pDCs), activation of endosomal TLR7 or TLR8 by RNA results in activation of IRF7 and/or IRF5. Activation of endosomal TLR9 by DNA or of cytosolic sensors MDA5 or RIG-I by RNA results in activation of IRF7. IRF7 translocates to the nucleus, where it induces transcription of type I interferons. Translocation of IRF5 to the nucleus culminates in transcription of type I interferons and pro-inflammatory cytokines. In pDCs, binding of type I interferon to the type I interferon receptor (IFNAR) results in activation of the canonical Janus kinase (JAK)–signal transducer and activator of transcription (STAT) pathway that results in transcription of type I interferon stimulated genes (ISGs). ISGs include IRF7, which provides a feed-forward mechanism for production of more type I interferon. c | In macrophages and endothelial cells, TNF induces IFNβ via IRF1 and can induce an IFNβ autocrine loop that acts in synergy with canonical TNF signals to induce sustained expression of inflammatory genes and delayed expression of STAT1-dependent ISGs that prime cells for enhanced responses to subsequent challenge. d | Receptor activator of nuclear factor-κB (RANK)–RANK ligand (RANKL) interaction activates TNF receptor-associated factor 6 (TRAF6) and c-Fos pathways. TRAF6 activation results in induction of NFκB. c-Fos, together with activator protein 1 (AP-1) leads to a cascade that promotes osteoclastogenesis. NF-κB and c-Fos stimulate production of IFNβ. IFNβ promotes transcription of genes that inhibit c-Fos activity and results in the induction of nitric oxide (NO), which inhibits osteoclastogenesis. cGAMP, cyclic GMP-AMP; CXCL10, CXC-chemokine 10; ER, endoplasmic reticulum; iNOS, inducible nitric oxide synthase; IRAK, interleukin-1 receptor-associated kinase; ISGF3, interferon-stimulated gene factor 3; ISRE, interferon-sensitive response element; MAVS, mitochondrial antiviral-signalling protein; MD2, myeloid differentiation 2; MMP, matrix metalloproteinase; TNFR, TNF receptor; TYK2, tyrosine kinase 2; TREX1, three-prime repair exonuclease 1.
